# Dravet syndrome
KEGG disease H01818
Category: Nervous system disease

The Dravet syndrome is a rare form of epileptic encephalopathy, and is accompanied by impaired psychomotor and neurologic development, occurring in the first year of life in apparently normal infants. Patients typically present with febrile hemiclonic or generalised tonic-clonic status epilepticus, followed by the development of other seizure types including myoclonic, focal, absence and atonic seizures between 1-4 years. All seizure types are pharmacoresistent, but a trend toward less severe epilepsy and cognitive impairment is usually observed after the age of 5 years. Development is normal in the first year of life with subsequent developmental slowing and sometimes regression. Approximately 80% of patients have point mutations or small insertions or deletions in the SCN1A gene.

[Genes]
- SCN1A (sodium voltage-gated channel alpha subunit 1)

[Pathways]
- Dopaminergic synapse (hsa04728)

[Drugs]
- Fenfluramine hydrochloride
- Stiripentol
- Cannabidiol

[Parent group]
- Symptomatic generalized epilepsies
- Febrile seizures

[Classification]
- Human diseases in ICD-11 classification > 08 Diseases of the nervous system > Epilepsy or seizures > 8A61  Genetic or presumed genetic syndromes primarily expressed as epilepsy

[Comment]
- See also H00606 Early infantile epileptic encephalopathy.

[Cross-references]
- ICD-11: 8A61.11
- MeSH: D004831
- OMIM: 607208

[References]
- Dravet C. The core Dravet syndrome phenotype. Epilepsia 52 Suppl 2:3-9 (2011) doi:10.1111/j.1528-1167.2011.02994.x
- Heron SE et al. De novo SCN1A mutations in Dravet syndrome and related epileptic encephalopathies are largely of paternal origin. J Med Genet 47:137-41 (2010) doi:10.1136/jmg.2008.065912
- Tanabe T et al. Management of and prophylaxis against status epilepticus in children with severe myoclonic epilepsy in infancy (SMEI; Dravet syndrome)--a nationwide questionnaire survey in Japan. Brain Dev 30:629-35 (2008) PMID:18424028 [drug]
